iglon5 (ZFIN:ZDB-GENE-050417-297)
Organism: Danio rerio
Type: Gene Ontology causal activity model

Annotated activities:
- iglon5 has protein binding [physical interaction: PMID 18296487]